# ubiquitin-like-conjugating enzyme ATG3
KEGG ortholog K08343
Symbol: ATG3

## Pathways
Autophagy - other (map04136)
Autophagy - yeast (map04138)
Autophagy - animal (map04140)
Phagosome (map04145)
Kaposi sarcoma-associated herpesvirus infection (map05167)

## Functional classification
KEGG Orthology (KO) > Brite Hierarchies > Protein families: genetic information processing > Membrane trafficking
KEGG Orthology (KO) > Brite Hierarchies > Protein families: genetic information processing > Ubiquitin system
KEGG Orthology (KO) > Brite Hierarchies > Protein families: genetic information processing > Mitochondrial biogenesis
Membrane trafficking > Autophagy > Autophagosome formation proteins > Atg8 conjugation proteins
Ubiquitin system > Ubiquitin-conjugating enzymes (E2) > UBL-conjugating enzymes
Mitochondrial biogenesis > Mitochondrial quality control factors > Mitophagy factors > Autophagy-related proteins

## Genes in model organisms
Homo sapiens (human): ATG3
Mus musculus (house mouse): Atg3
Drosophila melanogaster (fruit fly): Atg3
Caenorhabditis elegans (nematode): atg-3
Saccharomyces cerevisiae (budding yeast): ATG3
Arabidopsis thaliana (thale cress): ATG3
Rattus norvegicus (rat): Atg3
Danio rerio (zebrafish): atg3
Schizosaccharomyces pombe (fission yeast): atg3
Oryza sativa japonica (Japanese rice): 4327346, 9270245

## References
Tanida I et al. Human Apg3p/Aut1p homologue is an authentic E2 enzyme for multiple substrates, GATE-16, GABARAP, and MAP-LC3, and facilitates the conjugation of hApg12p to hApg5p. J Biol Chem 277:13739-44 (2002) doi:10.1074/jbc.M200385200
Ichimura Y et al. In vivo and in vitro reconstitution of Atg8 conjugation essential for autophagy. J Biol Chem 279:40584-92 (2004) doi:10.1074/jbc.M405860200
